MNXR95144: Acyl-[acyl-carrier-protein] synthetase (n-C18:1)

Reaction: diphosphate (MNXM11) + AMP (MNXM728294) + Cis-octadec-11-enoyl-[acyl-carrier protein] (n-C18:1) (MNXM89950) = (9Z)-octadecenoate (MNXM1364393) + ATP (MNXM3) + acyl carrier protein
Not balanced or not checked.

The same reaction in each source database:
- BiGG AACPS5 (Acyl-[acyl-carrier-protein] synthetase (n-C18:1)): AMP C10H12N5O7P + Cis-octadec-11-enoyl-[acyl-carrier protein] (n-C18:1) + Diphosphate = Acyl carrier protein + ATP C10H12N5O13P3 + Octadecenoate (n-C18:1)
- BiGG AACPS5_1 (Long-chain-fatty-acid-[acyl-carrier-protein] ligase (18:1(11Z))): AMP C10H12N5O7P + H+ + Cis-octadec-11-enoyl-[acyl-carrier protein] (n-C18:1) + Diphosphate = Acyl carrier protein + ATP C10H12N5O13P3 + Octadecenoate (n-C18:1)
